Source: MetaCyc pathway diagram

Processes:
1. (2E,6E)-farnesyl diphosphate => (+)-δ-cadinene + diphosphate
   catalysed by: (+)-δ-cadinene synthase; δ-selinene synthase
2. (+)-δ-cadinene => 2,7-dihydroxycadalene
3. 2,7-dihydroxycadalene => lacinilene C

This is the pathway lacinilene C biosynthesis

Identifier: PWY-5828
